Tetrahydrofolate interconversion in Prochlorococcus marinus (strain MIT 9313)

Class: One-carbon metabolism

Member: Bifunctional protein FolD, gene folD (PMT_1110), UniProt Q7TUV8, EC 1.5.1.5, 3.5.4.9
  (6R)-5,10-methylene-5,6,7,8-tetrahydrofolate + NADP(+) = (6R)-5,10-methenyltetrahydrofolate + NADPH [RHEA:22812]
  (6R)-5,10-methenyltetrahydrofolate + H2O = (6R)-10-formyltetrahydrofolate + H(+) [RHEA:23700]
  Function: Catalyzes the oxidation of 5,10-methylenetetrahydrofolate to 5,10-methenyltetrahydrofolate and then the hydrolysis of 5,10-methenyltetrahydrofolate to 10-formyltetrahydrofolate.
  Evidence for the pathway: by sequence model
Member: Serine hydroxymethyltransferase, gene glyA (PMT_1847), UniProt Q7V4U3, EC 2.1.2.1
  (6R)-5,10-methylene-5,6,7,8-tetrahydrofolate + glycine + H2O = (6S)-5,6,7,8-tetrahydrofolate + L-serine [RHEA:15481]
  Cofactors: pyridoxal 5'-phosphate
  Location: Cytoplasm
  Evidence for the pathway: by sequence model
